17-Hydroxylupanine (cpd21466) in ModelSEED biochemistry

formula C15H25N2O2, charge 1, mass 264.0; SMILES O=C1CCC[C@@H]2[C@@H]3C[C@@H](CN12)[C@@H]1CCCC[NH+]1C3O; InChIKey LCORZQTZVFOPGT-BVIXPPBVSA-O

KEGG C20233; MetaCyc CPD-13928

Formed in:
- H2O + 2 Cytochrome c3+ + Lupanine <=> 2 Cytochrome c2+ + 17-Hydroxylupanine (rxn16778, EC 1.17.2.2)
- H2O + Lupanine + 2 Cytochromes-C-Oxidized <=> 2 H+ + 17-Hydroxylupanine + 2 Cytochromes-C-Reduced (rxn23228, EC 1.17.2.2)